Signed pathway graph from Reactome. Organism: Homo sapiens.

- H2O activates or gives rise to (+) 4-Imidazolone-5-propanoate; N-Formimino-L-glutamate
- L-Histidine activates or gives rise to (+) Urocanate; NH4+
- Urocanate activates or gives rise to (+) 4-Imidazolone-5-propanoate
- THF activates or gives rise to (+) L-Glutamate; 5-Formiminotetrahydrofolate
- AMDHD1 activates or gives rise to (+) N-Formimino-L-glutamate
- HAL activates or gives rise to (+) NH4+
- formiminotransferase-cyclodeaminase holoenzyme octamer activates or gives rise to (+) 5-Formiminotetrahydrofolate
- urocanase (probable) holoenzyme activates or gives rise to (+) 4-Imidazolone-5-propanoate
- 4-Imidazolone-5-propanoate activates or gives rise to (+) N-Formimino-L-glutamate
- N-Formimino-L-glutamate activates or gives rise to (+) L-Glutamate; 5-Formiminotetrahydrofolate

Genes (2): AMDHD1, HAL

Pathway: Histidine catabolism